MNXR94905: 3-hydroxypropionate transport via proton symport (periplasm)

Reaction: PMF [side 1] + 3-hydroxypropanoate [side 1] = PMF [side 2] + 3-hydroxypropanoate [side 2]
Mass and charge balanced. Transport between compartments.

The same reaction in each source database:
- BiGG 3HPPtpp (3-hydroxypropionate transport via proton symport (periplasm)): 3-Hydroxypropanoate [periplasm] + H+ [periplasm] = 3-Hydroxypropanoate [cytosol] + H+ [cytosol]
